Gold
Rattus norvegicus, Comparative Toxicogenomics Database, MeSH D006046

Gold results in decreased activity of protein:
- Txnrd1 (PMID 16510263)

Interactions in context:
- [Gold binds to NKCT1 protein, Naja kaouthia] which results in increased expression of BAX protein (PMID 27836789)
- [Gold binds to NKCT1 protein, Naja kaouthia] which results in decreased expression of BCL2 protein (PMID 27836789)
- [Gold binds to NKCT1 protein, Naja kaouthia] which results in increased expression of CASP3 protein (PMID 27836789)
- [Gold binds to NKCT1 protein, Naja kaouthia] which results in increased expression of CASP9 protein (PMID 27836789)
- Gold inhibits the reaction [3-N-methylspiperone binds to DRD3 protein] (PMID 10215675)
- Gold inhibits the reaction [3-N-methylspiperone binds to DRD4 protein] (PMID 10215675)
- [gold chloride results in increased abundance of Gold] which results in increased export of HEXB protein (PMID 21376117)
- [gold tetrachloride, acid results in increased abundance of Gold] which results in increased export of HEXB protein (PMID 21376117)

Effects on cell and tissue processes:
- [Gold binds to NKCT1 protein, Naja kaouthia] which results in increased apoptotic process, in Brain, Cell Line, Tumor (PMID 27836789)
- [Gold binds to NKCT1 protein, Naja kaouthia] which results in decreased cell population proliferation, in Brain, Cell Line, Tumor (PMID 27836789)
- [Gold binds to NKCT1 protein, Naja kaouthia] which results in decreased cell population proliferation, in Hep G2 Cells (PMID 27836789)
- [Gold binds to NKCT1 protein, Naja kaouthia] which results in decreased cell population proliferation, in MCF-7 Cells (PMID 27836789)
- [Gold binds to NKCT1 protein, Naja kaouthia] which results in decreased cell population proliferation, in Lung, Cell Line, Tumor (PMID 27836789)
- 2-aminoethoxydiphenyl borate affects the reaction [[[gold tetrachloride, acid results in increased abundance of Gold] which affects cellular calcium ion homeostasis] which results in increased uptake of and results in increased abundance of Calcium], in Basophils, Cell Line, Tumor (PMID 21376117)
- CACNA1C protein affects the reaction [[[gold tetrachloride, acid results in increased abundance of Gold] which affects cellular calcium ion homeostasis] which results in increased uptake of and results in increased abundance of Calcium], in Basophils, Cell Line, Tumor (PMID 21376117)
- CACNA1C protein affects the reaction [Nifedipine affects the reaction [[[gold tetrachloride, acid results in increased abundance of Gold] which affects cellular calcium ion homeostasis] which results in increased uptake of and results in increased abundance of Calcium]], in Basophils, Cell Line, Tumor (PMID 21376117)
- Diltiazem inhibits the reaction [[[gold tetrachloride, acid results in increased abundance of Gold] which affects cellular calcium ion homeostasis] which results in increased uptake of and results in increased abundance of Calcium], in Basophils, Cell Line, Tumor (PMID 21376117)
- ebselen inhibits the reaction [[[gold tetrachloride, acid results in increased abundance of Gold] which affects cellular calcium ion homeostasis] which results in increased uptake of and results in increased abundance of Calcium], in Basophils, Cell Line, Tumor (PMID 21376117)
- [gold tetrachloride, acid results in increased abundance of Gold] which affects cellular calcium ion homeostasis, in Basophils, Cell Line, Tumor (PMID 21376117)
- [[gold tetrachloride, acid results in increased abundance of Gold] which affects cellular calcium ion homeostasis] which results in increased uptake of and results in increased abundance of Calcium, in Basophils, Cell Line, Tumor (PMID 21376117)
- Nifedipine affects the reaction [[[gold tetrachloride, acid results in increased abundance of Gold] which affects cellular calcium ion homeostasis] which results in increased uptake of and results in increased abundance of Calcium], in Basophils, Cell Line, Tumor (PMID 21376117)
- 2-aminoethoxydiphenyl borate inhibits the reaction [[gold tetrachloride, acid results in increased abundance of Gold] which results in increased mast cell degranulation], in Basophils, Cell Line, Tumor (PMID 21376117)
- 2-aminoethoxydiphenyl borate inhibits the reaction [[[gold tetrachloride, acid results in increased abundance of Gold] which results in increased mast cell degranulation] which results in increased export of HEXB protein], in Basophils, Cell Line, Tumor (PMID 21376117)
- 2-aminoethoxydiphenyl borate promotes the reaction [[[gold tetrachloride, acid results in increased abundance of Gold] which results in increased mast cell degranulation] which results in increased secretion of Leukotriene C4], in Basophils, Cell Line, Tumor (PMID 21376117)
- Acetylcysteine inhibits the reaction [[gold tetrachloride, acid results in increased abundance of Gold] which results in increased mast cell degranulation], in Basophils, Cell Line, Tumor (PMID 21376117)
- ebselen inhibits the reaction [[gold tetrachloride, acid results in increased abundance of Gold] which results in increased mast cell degranulation], in Basophils, Cell Line, Tumor (PMID 21376117)
- ebselen inhibits the reaction [[[gold tetrachloride, acid results in increased abundance of Gold] which results in increased mast cell degranulation] which results in increased secretion of Leukotriene C4], in Basophils, Cell Line, Tumor (PMID 21376117)
- [gold chloride results in increased abundance of Gold] which results in increased mast cell degranulation, in Basophils, Cell Line, Tumor (PMID 21376117)
- [[gold chloride results in increased abundance of Gold] which results in increased mast cell degranulation] which results in increased export of HEXB protein, in Basophils, Cell Line, Tumor (PMID 21376117)
- [gold tetrachloride, acid results in increased abundance of Gold] which results in increased mast cell degranulation, in Basophils, Cell Line, Tumor (PMID 21376117)
- [[gold tetrachloride, acid results in increased abundance of Gold] which results in increased mast cell degranulation] which results in increased export of HEXB protein, in Basophils, Cell Line, Tumor (PMID 21376117)
- [[gold tetrachloride, acid results in increased abundance of Gold] which results in increased mast cell degranulation] which results in increased export of Histamine, in Basophils, Cell Line, Tumor (PMID 21376117)
- [[gold tetrachloride, acid results in increased abundance of Gold] which results in increased mast cell degranulation] which results in increased secretion of Leukotriene C4, in Basophils, Cell Line, Tumor (PMID 21376117)
- [Gold binds to NKCT1 protein, Naja kaouthia] which results in increased negative regulation of mitotic cell cycle, in Brain, Cell Line, Tumor (PMID 27836789)
- ebselen inhibits the reaction [[[gold tetrachloride, acid results in increased abundance of Gold] which affects reactive oxygen species metabolic process] which results in increased abundance of Reactive Oxygen Species], in Basophils, Cell Line, Tumor, Intracellular Space (PMID 21376117)
- [gold tetrachloride, acid results in increased abundance of Gold] which affects reactive oxygen species metabolic process, in Basophils, Cell Line, Tumor, Intracellular Space (PMID 21376117)
- [[gold tetrachloride, acid results in increased abundance of Gold] which affects reactive oxygen species metabolic process] which results in increased abundance of Hydrogen Peroxide, in Basophils, Cell Line, Tumor, Intracellular Space (PMID 21376117)
- [[gold tetrachloride, acid results in increased abundance of Gold] which affects reactive oxygen species metabolic process] which results in increased abundance of Reactive Oxygen Species, in Basophils, Cell Line, Tumor, Intracellular Space (PMID 21376117)
- [Gold binds to NKCT1 protein, Naja kaouthia] which results in increased release of cytochrome c from mitochondria, in Brain, Cell Line, Tumor (PMID 27836789)
